CPD-17292 (cpd36754) in ModelSEED biochemistry

formula C16H25OR, charge 0; SMILES *C(=O)CCCCC/C=C\C/C=C\C/C=C\CC

Synonyms: a (7Z,10Z,13Z)-hexadecatrienoyl-containing glycerolipid; a [glycerolipid]-(7Z,10Z,13Z)-hexadecatrienoate; a [glycerolipid]-(7Z,10Z,13Z)-hexadecatrienoic acid

MetaCyc CPD-17292; ChEBI 88269

Formed in:
- O2 + 2 H+ + 2 Reduced-ferredoxins + CPD-17293 <=> 2 H2O + 2 Oxidized-ferredoxins + CPD-17292 (rxn45939)
- O2 + 2 H+ + CPD-17293 + 2 reduced [2Fe-2S]-[ferredoxin] <=> 2 H2O + CPD-17292 + 2 oxidized [2Fe-2S]-[ferredoxin] (rxn52278)